YWHAG (Homo sapiens): relations recorded in PhosphoSitePlus

YWHAG has its phosphorylation controlled by LATS2 [PMID 21118956].